Complex: U2 small nuclear ribonucleoprotein complex
Organism: Homo sapiens
Complex Portal accession: CPX-2539

Non-coding RNA containing complex that is involved in mRNA splicing. U2 snRNP binds to the intron branch site of the commitment complex to form the pre-spliceosome in an ATP dependent step. Stably interacts with the pre-RNA intron branch site (BS), forming the spliceosomal A complex in which U2 snRNA base pairs with the BS, causing the branch site adenosine to bulge out from the U2/BS helix. The U2-BS interaction is reinforced by the U2AF65/35 heterodimer (CPX-1921), which binds the intron pyrimidine-rich region, and by the U2-associated, heteromeric protein complexes SF3A (CPX-2565) and SF3B (CPX-2227) that contact the intron 6 to 26 nucleotides upstream of the BS-A (anchoring site) Prior to the first catalytic reaction, SF3A and SF3B dissociate from the spliceosome, presumably making the branch site accessible to lariat formation. The spliceosome is a highly dynamic structure, assembled by sequential binding and release of the small nuclear RNAs and protein factors which removes intronic sequence from pre-mRNA. During formation of the activated spliceosome, U2 will replace the dissociating U4 to form base pairs with U6.

Properties: U2 snRNA contains a number of pseudouridine and 2'-O-methyl modifications essential for U2 snRNP assembly and snRNA function

Gene Ontology: mRNA splicing, via spliceosome (GO:0000398); nucleus (GO:0005634); spliceosomal complex (GO:0005681); U2 snRNP (GO:0005686); pre-mRNA branch point binding (GO:0045131); U2-type prespliceosome assembly (GO:1903241)

Components:
the complex Retention and splicing complex (CPX-26447)
HTATSF1 (17S U2 SnRNP complex component HTATSF1, UniProt O43719)
SF3B1 (Splicing factor 3B subunit 1, UniProt O75533)
SNRPB2 (U2 small nuclear ribonucleoprotein B'', UniProt P08579)
SNRPA1 (U2 small nuclear ribonucleoprotein A', UniProt P09661)
SNRPB (Small nuclear ribonucleoprotein-associated proteins B and B', UniProt P14678), 1 copy
SNRPE (Small nuclear ribonucleoprotein E, UniProt P62304), 1 copy
SNRPF (Small nuclear ribonucleoprotein F, UniProt P62306), 1 copy
SNRPG (Small nuclear ribonucleoprotein G, UniProt P62308), 1 copy
SNRPD1 (Small nuclear ribonucleoprotein Sm D1, UniProt P62314), 1 copy
SNRPD2 (Small nuclear ribonucleoprotein Sm D2, UniProt P62316), 1 copy
SNRPD3 (Small nuclear ribonucleoprotein Sm D3, UniProt P62318), 1 copy
SF3A3 (Splicing factor 3A subunit 3, UniProt Q12874)
SF3B2 (Splicing factor 3B subunit 2, UniProt Q13435)
SF3B3 (Splicing factor 3B subunit 3, UniProt Q15393)
SF3B4 (Splicing factor 3B subunit 4, UniProt Q15427)
SF3A2 (Splicing factor 3A subunit 2, UniProt Q15428)
SF3A1 (Splicing factor 3A subunit 1, UniProt Q15459)
DDX46 (Probable ATP-dependent RNA helicase DDX46, UniProt Q7L014)
PHF5A (PHD finger-like domain-containing protein 5A, UniProt Q7RTV0)
SF3B5 (Splicing factor 3B subunit 5, UniProt Q9BWJ5)
SF3B6 (Splicing factor 3B subunit 6, UniProt Q9Y3B4)
RNA URS00006A1489_9606

All protein subunits: BUD13, DDX46, HTATSF1, PHF5A, RBMX2, SF3A1, SF3A2, SF3A3, SF3B1, SF3B2, SF3B3, SF3B4, SF3B5, SF3B6, SNIP1, SNRPA1, SNRPB, SNRPB2, SNRPD1, SNRPD2, SNRPD3, SNRPE, SNRPF, SNRPG
Reactome: R-HSA-8869309, R-HSA-71980
PDB structures: 1a9n, 6N3F, 2F9D, 3LQV, 5IFE, 2dt7
Evidence: biological system reconstruction evidence based on inference from background scientific knowledge used in manual assertion (ECO:0005547)
References: PMID 30765414, PMID 31744343